MNXR113591: tRNA(cytosine8) aminohydrolase

Reaction: H(+) + tRNA cytosine + H2O = NH4(+) + tRNA uridine
Mass and charge balanced.
Compounds:
- H(+) (MNXM1; mnx:PROTON), H, charge 1, SMILES [H+]
- tRNA cytosine (MNXM9189; chebi:81009), C19H30N3O20P3*2, charge 0, SMILES [*][C@@H]1O[C@H](COP(=O)(O)O[C@H]2[C@@H](O)[C@H](N3C=CC(N)=NC3=O)O[C@@H]2COP(=O)(O)O[C@H]2[C@@H](O)[C@H]([*])O[C@@H]2COP(=O)(O)O)[C@@H](O)[C@H]1O
- H2O (WATER; mnx:WATER), H2O, charge 0, SMILES [H]O[H]
- NH4(+) (MNXM729302; chebi:28938), H4N, charge 1, SMILES [H][N+]([H])([H])[H]
- tRNA uridine (MNXM96319; keggC:C00868), C19H29N2O21P3*2, charge 0, SMILES [*][C@@H]1O[C@H](COP(=O)(O)O[C@H]2[C@@H](O)[C@H](N3C=CC(=O)NC3=O)O[C@@H]2COP(=O)(O)O[C@H]2[C@@H](O)[C@H]([*])O[C@@H]2COP(=O)(O)O)[C@@H](O)[C@H]1O
EC numbers: 3.5.4.35 (tRNA(cytosine(8)) deaminase)

The same reaction in each source database:
- KEGG R10232 (tRNA(cytosine8) aminohydrolase): tRNA cytosine + H2O <=> tRNA uridine + Ammonia
- ModelSEED rxn40091 (tRNA(cytosine8) aminohydrolase): H2O + H+ + tRNA cytosine = NH3 + tRNA uridine
